MNXR135688: 2-Acyl-sn-glycero-3-phosphoethanolamine (n-C14:0) transporter via facilitated diffusion (periplasm)

Reaction: 2-Acyl-sn-glycero-3-phosphoethanolamine tetradecanoyl [side 1] = 2-Acyl-sn-glycero-3-phosphoethanolamine tetradecanoyl [side 2]
Mass and charge balanced. Transport between compartments.

The same reaction in each source database:
- ModelSEED rxn07940 (2-Acyl-sn-glycero-3-phosphoethanolamine (n-C14:0) transporter via facilitated diffusion (periplasm); 2-Acyl-sn-glycero-3-phosphoethanolamine (n-C14:0) transporter via facilitated diffusion; 2AGPE140tipp): 2-Acyl-sn-glycero-3-phosphoethanolamine tetradecanoyl [outside] = 2-Acyl-sn-glycero-3-phosphoethanolamine tetradecanoyl [inside]
